Relations of Homo sapiens HPS3 in Comparative Toxicogenomics Database, through Pathway Commons
Gene-to-gene relations here were derived automatically, often by joining two papers through a shared chemical. They need not mean that one gene acts on the other.

HPS3 has its expression controlled by NOG [PMID 27188386].
HPS3 has its state changed by AQP7 [PMID 11972053, 32406909]; AQP9 [PMID 11972053, 19341753, 32406909]; AS3MT [PMID 28537708, 32406909]; CTSL [PMID 23968587, 32406909]; GSTO1 [PMID 16930657, 32406909]; PNP [PMID 12928150, 19248796, 32406909]; SLCO1B1 [PMID 16479312, 32406909].
HPS3 is affected by (-)-epigallocatechin 3-gallate [PMID 22079256]; Arsenic Trioxide [PMID 20458559]; CGP 52608 [PMID 28238834]; Copper [PMID 20971185]; Cuprizon [PMID 34122009]; Resveratrol [PMID 23557933]; S-(1,2-dichlorovinyl)-L-cysteine [PMID 35811015]; all-trans-retinoic acid [PMID 21934132]; aristolochic acid A [PMID 33212167]; arsenite(3-) [PMID 32406909]; benzatropine [PMID 34122009]; benzo[a]pyrene diol epoxide I [PMID 20018196]; bisphenol A [PMID 20170705, 21786754, 33376534]; bortezomib [PMID 20977926]; cadmium atom [PMID 35301059]; copper(II) sulfate [PMID 19549813]; cyclosporin A [PMID 25562108]; dorsomorphin [PMID 27188386]; doxorubicin [PMID 29803840]; hydralazine [PMID 17183730]; hydroquinone O-beta-D-glucopyranoside [PMID 17103032]; kojic acid [PMID 16595896]; lipopolysaccharide [PMID 25613284, 35811015]; nickel atom [PMID 23195993]; p-chloromercuribenzoic acid [PMID 27188386].
HPS3 is affected by potassium chromate [PMID 22079256]; temozolomide [PMID 31758290]; valproic acid [PMID 17183730, 24383497, 24935251, 25979313, 26272509, 27188386 and 1 more]; vorinostat [PMID 27188386].
HPS3 is in a complex with G3BP1; RORA.